4-(5-benzo(1,3)dioxol-5-yl-4-pyridin-2-yl-1H-imidazol-2-yl)benzamide (part 62 of 119)
Homo sapiens, Comparative Toxicogenomics Database, MeSH C459179

- [NOG protein co-treated with trichostatin A co-treated with dorsomorphin co-treated with 4-(5-benzo(1,3)dioxol-5-yl-4-pyridin-2-yl-1H-imidazol-2-yl)benzamide] results in decreased expression of LRRTM4 mRNA (PMID 27188386)
- [NOG protein co-treated with entinostat co-treated with dorsomorphin co-treated with 4-(5-benzo(1,3)dioxol-5-yl-4-pyridin-2-yl-1H-imidazol-2-yl)benzamide] results in decreased expression of LSAMP mRNA (PMID 27188386)
- [NOG protein co-treated with mercuric bromide co-treated with dorsomorphin co-treated with 4-(5-benzo(1,3)dioxol-5-yl-4-pyridin-2-yl-1H-imidazol-2-yl)benzamide] results in decreased expression of LSAMP mRNA (PMID 27188386)
- [NOG protein co-treated with Phenylmercuric Acetate co-treated with dorsomorphin co-treated with 4-(5-benzo(1,3)dioxol-5-yl-4-pyridin-2-yl-1H-imidazol-2-yl)benzamide] results in decreased expression of LSAMP mRNA (PMID 27188386)
- [NOG protein co-treated with Valproic Acid co-treated with dorsomorphin co-treated with 4-(5-benzo(1,3)dioxol-5-yl-4-pyridin-2-yl-1H-imidazol-2-yl)benzamide] results in decreased expression of LSAMP mRNA (PMID 27188386)
- [NOG protein co-treated with Valproic Acid co-treated with dorsomorphin co-treated with 4-(5-benzo(1,3)dioxol-5-yl-4-pyridin-2-yl-1H-imidazol-2-yl)benzamide] results in increased expression of LSM11 mRNA (PMID 27188386)
- [NOG protein co-treated with trichostatin A co-treated with dorsomorphin co-treated with 4-(5-benzo(1,3)dioxol-5-yl-4-pyridin-2-yl-1H-imidazol-2-yl)benzamide] results in decreased expression of LSM14B mRNA (PMID 27188386)
- [NOG protein co-treated with entinostat co-treated with dorsomorphin co-treated with 4-(5-benzo(1,3)dioxol-5-yl-4-pyridin-2-yl-1H-imidazol-2-yl)benzamide] results in decreased expression of LSM8 mRNA (PMID 27188386)
- [NOG protein co-treated with trichostatin A co-treated with dorsomorphin co-treated with 4-(5-benzo(1,3)dioxol-5-yl-4-pyridin-2-yl-1H-imidazol-2-yl)benzamide] results in decreased expression of LSM8 mRNA (PMID 27188386)
- [NOG protein co-treated with Valproic Acid co-treated with dorsomorphin co-treated with 4-(5-benzo(1,3)dioxol-5-yl-4-pyridin-2-yl-1H-imidazol-2-yl)benzamide] results in decreased expression of LSM8 mRNA (PMID 27188386)
- [NOG protein co-treated with trichostatin A co-treated with dorsomorphin co-treated with 4-(5-benzo(1,3)dioxol-5-yl-4-pyridin-2-yl-1H-imidazol-2-yl)benzamide] results in decreased expression of LSR mRNA (PMID 27188386)
- [NOG protein co-treated with Mercuric Chloride co-treated with dorsomorphin co-treated with 4-(5-benzo(1,3)dioxol-5-yl-4-pyridin-2-yl-1H-imidazol-2-yl)benzamide] results in decreased expression of LST1 mRNA (PMID 27188386)
- [NOG protein co-treated with Phenylmercuric Acetate co-treated with dorsomorphin co-treated with 4-(5-benzo(1,3)dioxol-5-yl-4-pyridin-2-yl-1H-imidazol-2-yl)benzamide] results in decreased expression of LTA4H mRNA (PMID 27188386)
- [NOG protein co-treated with Valproic Acid co-treated with dorsomorphin co-treated with 4-(5-benzo(1,3)dioxol-5-yl-4-pyridin-2-yl-1H-imidazol-2-yl)benzamide] results in increased expression of LTAP1 mRNA (PMID 27188386)
- [NOG protein co-treated with trichostatin A co-treated with dorsomorphin co-treated with 4-(5-benzo(1,3)dioxol-5-yl-4-pyridin-2-yl-1H-imidazol-2-yl)benzamide] results in increased expression of LTB mRNA (PMID 27188386)
- [NOG protein co-treated with trichostatin A co-treated with dorsomorphin co-treated with 4-(5-benzo(1,3)dioxol-5-yl-4-pyridin-2-yl-1H-imidazol-2-yl)benzamide] results in increased expression of LTBP1 mRNA (PMID 27188386)
- [NOG protein co-treated with Valproic Acid co-treated with dorsomorphin co-treated with 4-(5-benzo(1,3)dioxol-5-yl-4-pyridin-2-yl-1H-imidazol-2-yl)benzamide] results in increased expression of LTBP1 mRNA (PMID 27188386)
- [NOG protein co-treated with Vorinostat co-treated with dorsomorphin co-treated with 4-(5-benzo(1,3)dioxol-5-yl-4-pyridin-2-yl-1H-imidazol-2-yl)benzamide] results in decreased expression of LTBP3 mRNA (PMID 27188386)
- [NOG protein co-treated with Phenylmercuric Acetate co-treated with dorsomorphin co-treated with 4-(5-benzo(1,3)dioxol-5-yl-4-pyridin-2-yl-1H-imidazol-2-yl)benzamide] results in decreased expression of LTBP4 mRNA (PMID 27188386)
- [NOG protein co-treated with trichostatin A co-treated with dorsomorphin co-treated with 4-(5-benzo(1,3)dioxol-5-yl-4-pyridin-2-yl-1H-imidazol-2-yl)benzamide] results in decreased expression of LTN1 mRNA (PMID 27188386)
- [NOG protein co-treated with Valproic Acid co-treated with dorsomorphin co-treated with 4-(5-benzo(1,3)dioxol-5-yl-4-pyridin-2-yl-1H-imidazol-2-yl)benzamide] results in decreased expression of LUC7L mRNA (PMID 27188386)
- [NOG protein co-treated with Phenylmercuric Acetate co-treated with dorsomorphin co-treated with 4-(5-benzo(1,3)dioxol-5-yl-4-pyridin-2-yl-1H-imidazol-2-yl)benzamide] results in increased expression of LUM mRNA (PMID 27188386)
- [NOG protein co-treated with Valproic Acid co-treated with dorsomorphin co-treated with 4-(5-benzo(1,3)dioxol-5-yl-4-pyridin-2-yl-1H-imidazol-2-yl)benzamide] results in increased expression of LUM mRNA (PMID 27188386)
- [NOG protein co-treated with trichostatin A co-treated with dorsomorphin co-treated with 4-(5-benzo(1,3)dioxol-5-yl-4-pyridin-2-yl-1H-imidazol-2-yl)benzamide] results in decreased expression of LUZP1 mRNA (PMID 27188386)
- [NOG protein co-treated with mercuric bromide co-treated with dorsomorphin co-treated with 4-(5-benzo(1,3)dioxol-5-yl-4-pyridin-2-yl-1H-imidazol-2-yl)benzamide] results in increased expression of LY6K mRNA (PMID 27188386)
- [NOG protein co-treated with Phenylmercuric Acetate co-treated with dorsomorphin co-treated with 4-(5-benzo(1,3)dioxol-5-yl-4-pyridin-2-yl-1H-imidazol-2-yl)benzamide] results in increased expression of LY6K mRNA (PMID 27188386)
- [NOG protein co-treated with Valproic Acid co-treated with dorsomorphin co-treated with 4-(5-benzo(1,3)dioxol-5-yl-4-pyridin-2-yl-1H-imidazol-2-yl)benzamide] results in decreased expression of LY6S-AS1 mRNA (PMID 27188386)
- [NOG protein co-treated with entinostat co-treated with dorsomorphin co-treated with 4-(5-benzo(1,3)dioxol-5-yl-4-pyridin-2-yl-1H-imidazol-2-yl)benzamide] results in increased expression of LY75 mRNA (PMID 27188386)
- [NOG protein co-treated with Panobinostat co-treated with dorsomorphin co-treated with 4-(5-benzo(1,3)dioxol-5-yl-4-pyridin-2-yl-1H-imidazol-2-yl)benzamide] results in increased expression of LY75 mRNA (PMID 27188386)
- [NOG protein co-treated with Phenylmercuric Acetate co-treated with dorsomorphin co-treated with 4-(5-benzo(1,3)dioxol-5-yl-4-pyridin-2-yl-1H-imidazol-2-yl)benzamide] results in increased expression of LY96 mRNA (PMID 27188386)
- [NOG protein co-treated with entinostat co-treated with dorsomorphin co-treated with 4-(5-benzo(1,3)dioxol-5-yl-4-pyridin-2-yl-1H-imidazol-2-yl)benzamide] results in increased expression of LYN mRNA (PMID 27188386)
- [NOG protein co-treated with methylmercuric chloride co-treated with dorsomorphin co-treated with 4-(5-benzo(1,3)dioxol-5-yl-4-pyridin-2-yl-1H-imidazol-2-yl)benzamide] results in increased expression of LYN mRNA (PMID 27188386)
- [NOG protein co-treated with Panobinostat co-treated with dorsomorphin co-treated with 4-(5-benzo(1,3)dioxol-5-yl-4-pyridin-2-yl-1H-imidazol-2-yl)benzamide] results in increased expression of LYN mRNA (PMID 27188386)
- [NOG protein co-treated with Phenylmercuric Acetate co-treated with dorsomorphin co-treated with 4-(5-benzo(1,3)dioxol-5-yl-4-pyridin-2-yl-1H-imidazol-2-yl)benzamide] results in increased expression of LYN mRNA (PMID 27188386)
- [NOG protein co-treated with trichostatin A co-treated with dorsomorphin co-treated with 4-(5-benzo(1,3)dioxol-5-yl-4-pyridin-2-yl-1H-imidazol-2-yl)benzamide] results in increased expression of LYN mRNA (PMID 27188386)
- [NOG protein co-treated with Valproic Acid co-treated with dorsomorphin co-treated with 4-(5-benzo(1,3)dioxol-5-yl-4-pyridin-2-yl-1H-imidazol-2-yl)benzamide] results in increased expression of LYN mRNA (PMID 27188386)
- [NOG protein co-treated with Vorinostat co-treated with dorsomorphin co-treated with 4-(5-benzo(1,3)dioxol-5-yl-4-pyridin-2-yl-1H-imidazol-2-yl)benzamide] results in increased expression of LYN mRNA (PMID 27188386)
- [NOG protein co-treated with Phenylmercuric Acetate co-treated with dorsomorphin co-treated with 4-(5-benzo(1,3)dioxol-5-yl-4-pyridin-2-yl-1H-imidazol-2-yl)benzamide] results in increased expression of LYPD1 mRNA (PMID 27188386)
- [NOG protein co-treated with trichostatin A co-treated with dorsomorphin co-treated with 4-(5-benzo(1,3)dioxol-5-yl-4-pyridin-2-yl-1H-imidazol-2-yl)benzamide] results in increased expression of LYPD1 mRNA (PMID 27188386)
- [NOG protein co-treated with Valproic Acid co-treated with dorsomorphin co-treated with 4-(5-benzo(1,3)dioxol-5-yl-4-pyridin-2-yl-1H-imidazol-2-yl)benzamide] results in decreased expression of LYPD1 mRNA (PMID 27188386)
- [NOG protein co-treated with Vorinostat co-treated with dorsomorphin co-treated with 4-(5-benzo(1,3)dioxol-5-yl-4-pyridin-2-yl-1H-imidazol-2-yl)benzamide] results in increased expression of LYPD1 mRNA (PMID 27188386)
- [NOG protein co-treated with entinostat co-treated with dorsomorphin co-treated with 4-(5-benzo(1,3)dioxol-5-yl-4-pyridin-2-yl-1H-imidazol-2-yl)benzamide] results in increased expression of LYPD3 mRNA (PMID 27188386)
- [NOG protein co-treated with Panobinostat co-treated with dorsomorphin co-treated with 4-(5-benzo(1,3)dioxol-5-yl-4-pyridin-2-yl-1H-imidazol-2-yl)benzamide] results in increased expression of LYPD3 mRNA (PMID 27188386)
- [NOG protein co-treated with Valproic Acid co-treated with dorsomorphin co-treated with 4-(5-benzo(1,3)dioxol-5-yl-4-pyridin-2-yl-1H-imidazol-2-yl)benzamide] results in increased expression of LYPD3 mRNA (PMID 27188386)
- [NOG protein co-treated with Phenylmercuric Acetate co-treated with dorsomorphin co-treated with 4-(5-benzo(1,3)dioxol-5-yl-4-pyridin-2-yl-1H-imidazol-2-yl)benzamide] results in increased expression of LYPD6 mRNA (PMID 27188386)
- [NOG protein co-treated with Valproic Acid co-treated with dorsomorphin co-treated with 4-(5-benzo(1,3)dioxol-5-yl-4-pyridin-2-yl-1H-imidazol-2-yl)benzamide] results in increased expression of LYPD6 mRNA (PMID 27188386)
- [NOG protein co-treated with Phenylmercuric Acetate co-treated with dorsomorphin co-treated with 4-(5-benzo(1,3)dioxol-5-yl-4-pyridin-2-yl-1H-imidazol-2-yl)benzamide] results in increased expression of LYPD6B mRNA (PMID 27188386)
- [NOG protein co-treated with Valproic Acid co-treated with dorsomorphin co-treated with 4-(5-benzo(1,3)dioxol-5-yl-4-pyridin-2-yl-1H-imidazol-2-yl)benzamide] results in increased expression of LYPD6B mRNA (PMID 27188386)
- [NOG protein co-treated with trichostatin A co-treated with dorsomorphin co-treated with 4-(5-benzo(1,3)dioxol-5-yl-4-pyridin-2-yl-1H-imidazol-2-yl)benzamide] results in decreased expression of LYRM2 mRNA (PMID 27188386)
- [NOG protein co-treated with Valproic Acid co-treated with dorsomorphin co-treated with 4-(5-benzo(1,3)dioxol-5-yl-4-pyridin-2-yl-1H-imidazol-2-yl)benzamide] results in decreased expression of LYRM9 mRNA (PMID 27188386)
- [NOG protein co-treated with Panobinostat co-treated with dorsomorphin co-treated with 4-(5-benzo(1,3)dioxol-5-yl-4-pyridin-2-yl-1H-imidazol-2-yl)benzamide] results in increased expression of LYSMD2 mRNA (PMID 27188386)
- [NOG protein co-treated with Valproic Acid co-treated with dorsomorphin co-treated with 4-(5-benzo(1,3)dioxol-5-yl-4-pyridin-2-yl-1H-imidazol-2-yl)benzamide] results in increased expression of LYSMD2 mRNA (PMID 27188386)
- [NOG protein co-treated with Vorinostat co-treated with dorsomorphin co-treated with 4-(5-benzo(1,3)dioxol-5-yl-4-pyridin-2-yl-1H-imidazol-2-yl)benzamide] results in increased expression of LYSMD2 mRNA (PMID 27188386)
- [NOG protein co-treated with trichostatin A co-treated with dorsomorphin co-treated with 4-(5-benzo(1,3)dioxol-5-yl-4-pyridin-2-yl-1H-imidazol-2-yl)benzamide] results in increased expression of LYST mRNA (PMID 27188386)
- [NOG protein co-treated with Valproic Acid co-treated with dorsomorphin co-treated with 4-(5-benzo(1,3)dioxol-5-yl-4-pyridin-2-yl-1H-imidazol-2-yl)benzamide] results in increased expression of LYST mRNA (PMID 27188386)
- [NOG protein co-treated with mercuric bromide co-treated with dorsomorphin co-treated with 4-(5-benzo(1,3)dioxol-5-yl-4-pyridin-2-yl-1H-imidazol-2-yl)benzamide] results in increased expression of LYVE1 mRNA (PMID 27188386)
- [NOG protein co-treated with belinostat co-treated with dorsomorphin co-treated with 4-(5-benzo(1,3)dioxol-5-yl-4-pyridin-2-yl-1H-imidazol-2-yl)benzamide] results in increased expression of LYZL6 mRNA (PMID 27188386)
- [NOG protein co-treated with entinostat co-treated with dorsomorphin co-treated with 4-(5-benzo(1,3)dioxol-5-yl-4-pyridin-2-yl-1H-imidazol-2-yl)benzamide] results in increased expression of LYZL6 mRNA (PMID 27188386)
- [NOG protein co-treated with Panobinostat co-treated with dorsomorphin co-treated with 4-(5-benzo(1,3)dioxol-5-yl-4-pyridin-2-yl-1H-imidazol-2-yl)benzamide] results in increased expression of LYZL6 mRNA (PMID 27188386)
- [NOG protein co-treated with Valproic Acid co-treated with dorsomorphin co-treated with 4-(5-benzo(1,3)dioxol-5-yl-4-pyridin-2-yl-1H-imidazol-2-yl)benzamide] results in increased expression of LYZL6 mRNA (PMID 27188386)
- [NOG protein co-treated with p-Chloromercuribenzoic Acid co-treated with dorsomorphin co-treated with 4-(5-benzo(1,3)dioxol-5-yl-4-pyridin-2-yl-1H-imidazol-2-yl)benzamide] results in decreased expression of LZTFL1 mRNA (PMID 27188386)
- [NOG protein co-treated with entinostat co-treated with dorsomorphin co-treated with 4-(5-benzo(1,3)dioxol-5-yl-4-pyridin-2-yl-1H-imidazol-2-yl)benzamide] results in increased expression of LZTS1 mRNA (PMID 27188386)
- [NOG protein co-treated with mercuric bromide co-treated with dorsomorphin co-treated with 4-(5-benzo(1,3)dioxol-5-yl-4-pyridin-2-yl-1H-imidazol-2-yl)benzamide] results in increased expression of LZTS1 mRNA (PMID 27188386)
- [NOG protein co-treated with Panobinostat co-treated with dorsomorphin co-treated with 4-(5-benzo(1,3)dioxol-5-yl-4-pyridin-2-yl-1H-imidazol-2-yl)benzamide] results in increased expression of LZTS1 mRNA (PMID 27188386)
- [NOG protein co-treated with Phenylmercuric Acetate co-treated with dorsomorphin co-treated with 4-(5-benzo(1,3)dioxol-5-yl-4-pyridin-2-yl-1H-imidazol-2-yl)benzamide] results in increased expression of LZTS1 mRNA (PMID 27188386)
- [NOG protein co-treated with trichostatin A co-treated with dorsomorphin co-treated with 4-(5-benzo(1,3)dioxol-5-yl-4-pyridin-2-yl-1H-imidazol-2-yl)benzamide] results in increased expression of LZTS1 mRNA (PMID 27188386)
- [NOG protein co-treated with Valproic Acid co-treated with dorsomorphin co-treated with 4-(5-benzo(1,3)dioxol-5-yl-4-pyridin-2-yl-1H-imidazol-2-yl)benzamide] results in increased expression of LZTS1 mRNA (PMID 27188386)
- [NOG protein co-treated with Vorinostat co-treated with dorsomorphin co-treated with 4-(5-benzo(1,3)dioxol-5-yl-4-pyridin-2-yl-1H-imidazol-2-yl)benzamide] results in increased expression of LZTS1 mRNA (PMID 27188386)
- [NOG protein co-treated with Vorinostat co-treated with dorsomorphin co-treated with 4-(5-benzo(1,3)dioxol-5-yl-4-pyridin-2-yl-1H-imidazol-2-yl)benzamide] results in increased expression of MAB21L1 mRNA (PMID 27188386)
- [NOG protein co-treated with entinostat co-treated with dorsomorphin co-treated with 4-(5-benzo(1,3)dioxol-5-yl-4-pyridin-2-yl-1H-imidazol-2-yl)benzamide] results in decreased expression of MAB21L2 mRNA (PMID 27188386)
- [NOG protein co-treated with mercuric bromide co-treated with dorsomorphin co-treated with 4-(5-benzo(1,3)dioxol-5-yl-4-pyridin-2-yl-1H-imidazol-2-yl)benzamide] results in decreased expression of MAB21L2 mRNA (PMID 27188386)
- [NOG protein co-treated with methylmercuric chloride co-treated with dorsomorphin co-treated with 4-(5-benzo(1,3)dioxol-5-yl-4-pyridin-2-yl-1H-imidazol-2-yl)benzamide] results in increased expression of MAB21L2 mRNA (PMID 27188386)
- [NOG protein co-treated with Panobinostat co-treated with dorsomorphin co-treated with 4-(5-benzo(1,3)dioxol-5-yl-4-pyridin-2-yl-1H-imidazol-2-yl)benzamide] results in decreased expression of MAB21L2 mRNA (PMID 27188386)
- [NOG protein co-treated with p-Chloromercuribenzoic Acid co-treated with dorsomorphin co-treated with 4-(5-benzo(1,3)dioxol-5-yl-4-pyridin-2-yl-1H-imidazol-2-yl)benzamide] results in decreased expression of MAB21L2 mRNA (PMID 27188386)
- [NOG protein co-treated with Phenylmercuric Acetate co-treated with dorsomorphin co-treated with 4-(5-benzo(1,3)dioxol-5-yl-4-pyridin-2-yl-1H-imidazol-2-yl)benzamide] results in decreased expression of MAB21L2 mRNA (PMID 27188386)
- [NOG protein co-treated with trichostatin A co-treated with dorsomorphin co-treated with 4-(5-benzo(1,3)dioxol-5-yl-4-pyridin-2-yl-1H-imidazol-2-yl)benzamide] results in decreased expression of MAB21L2 mRNA (PMID 27188386)
- [NOG protein co-treated with Valproic Acid co-treated with dorsomorphin co-treated with 4-(5-benzo(1,3)dioxol-5-yl-4-pyridin-2-yl-1H-imidazol-2-yl)benzamide] results in decreased expression of MAB21L2 mRNA (PMID 27188386)
- [NOG protein co-treated with belinostat co-treated with dorsomorphin co-treated with 4-(5-benzo(1,3)dioxol-5-yl-4-pyridin-2-yl-1H-imidazol-2-yl)benzamide] results in increased expression of MACC1 mRNA (PMID 27188386)
- [NOG protein co-treated with entinostat co-treated with dorsomorphin co-treated with 4-(5-benzo(1,3)dioxol-5-yl-4-pyridin-2-yl-1H-imidazol-2-yl)benzamide] results in increased expression of MACC1 mRNA (PMID 27188386)
- [NOG protein co-treated with mercuric bromide co-treated with dorsomorphin co-treated with 4-(5-benzo(1,3)dioxol-5-yl-4-pyridin-2-yl-1H-imidazol-2-yl)benzamide] results in increased expression of MACC1 mRNA (PMID 27188386)
- [NOG protein co-treated with Panobinostat co-treated with dorsomorphin co-treated with 4-(5-benzo(1,3)dioxol-5-yl-4-pyridin-2-yl-1H-imidazol-2-yl)benzamide] results in increased expression of MACC1 mRNA (PMID 27188386)
- [NOG protein co-treated with p-Chloromercuribenzoic Acid co-treated with dorsomorphin co-treated with 4-(5-benzo(1,3)dioxol-5-yl-4-pyridin-2-yl-1H-imidazol-2-yl)benzamide] results in increased expression of MACC1 mRNA (PMID 27188386)
- [NOG protein co-treated with Phenylmercuric Acetate co-treated with dorsomorphin co-treated with 4-(5-benzo(1,3)dioxol-5-yl-4-pyridin-2-yl-1H-imidazol-2-yl)benzamide] results in increased expression of MACC1 mRNA (PMID 27188386)
- [NOG protein co-treated with trichostatin A co-treated with dorsomorphin co-treated with 4-(5-benzo(1,3)dioxol-5-yl-4-pyridin-2-yl-1H-imidazol-2-yl)benzamide] results in increased expression of MACC1 mRNA (PMID 27188386)
- [NOG protein co-treated with Valproic Acid co-treated with dorsomorphin co-treated with 4-(5-benzo(1,3)dioxol-5-yl-4-pyridin-2-yl-1H-imidazol-2-yl)benzamide] results in increased expression of MACC1 mRNA (PMID 27188386)
- [NOG protein co-treated with trichostatin A co-treated with dorsomorphin co-treated with 4-(5-benzo(1,3)dioxol-5-yl-4-pyridin-2-yl-1H-imidazol-2-yl)benzamide] results in decreased expression of MACF1 mRNA (PMID 27188386)
- [NOG protein co-treated with trichostatin A co-treated with dorsomorphin co-treated with 4-(5-benzo(1,3)dioxol-5-yl-4-pyridin-2-yl-1H-imidazol-2-yl)benzamide] results in increased expression of MACIR mRNA (PMID 27188386)
- [NOG protein co-treated with Valproic Acid co-treated with dorsomorphin co-treated with 4-(5-benzo(1,3)dioxol-5-yl-4-pyridin-2-yl-1H-imidazol-2-yl)benzamide] results in increased expression of MACIR mRNA (PMID 27188386)
- [NOG protein co-treated with Phenylmercuric Acetate co-treated with dorsomorphin co-treated with 4-(5-benzo(1,3)dioxol-5-yl-4-pyridin-2-yl-1H-imidazol-2-yl)benzamide] results in decreased expression of MACROD1 mRNA (PMID 27188386)
- [NOG protein co-treated with entinostat co-treated with dorsomorphin co-treated with 4-(5-benzo(1,3)dioxol-5-yl-4-pyridin-2-yl-1H-imidazol-2-yl)benzamide] results in decreased expression of MACROD2 mRNA (PMID 27188386)
- [NOG protein co-treated with Panobinostat co-treated with dorsomorphin co-treated with 4-(5-benzo(1,3)dioxol-5-yl-4-pyridin-2-yl-1H-imidazol-2-yl)benzamide] results in decreased expression of MACROD2 mRNA (PMID 27188386)
- [NOG protein co-treated with Phenylmercuric Acetate co-treated with dorsomorphin co-treated with 4-(5-benzo(1,3)dioxol-5-yl-4-pyridin-2-yl-1H-imidazol-2-yl)benzamide] results in decreased expression of MACROD2 mRNA (PMID 27188386)
- [NOG protein co-treated with trichostatin A co-treated with dorsomorphin co-treated with 4-(5-benzo(1,3)dioxol-5-yl-4-pyridin-2-yl-1H-imidazol-2-yl)benzamide] results in decreased expression of MACROD2 mRNA (PMID 27188386)
- [NOG protein co-treated with Valproic Acid co-treated with dorsomorphin co-treated with 4-(5-benzo(1,3)dioxol-5-yl-4-pyridin-2-yl-1H-imidazol-2-yl)benzamide] results in decreased expression of MACROD2 mRNA (PMID 27188386)
- [NOG protein co-treated with belinostat co-treated with dorsomorphin co-treated with 4-(5-benzo(1,3)dioxol-5-yl-4-pyridin-2-yl-1H-imidazol-2-yl)benzamide] results in decreased expression of MACROH2A1 mRNA (PMID 27188386)
- [NOG protein co-treated with entinostat co-treated with dorsomorphin co-treated with 4-(5-benzo(1,3)dioxol-5-yl-4-pyridin-2-yl-1H-imidazol-2-yl)benzamide] results in decreased expression of MACROH2A1 mRNA (PMID 27188386)
- [NOG protein co-treated with mercuric bromide co-treated with dorsomorphin co-treated with 4-(5-benzo(1,3)dioxol-5-yl-4-pyridin-2-yl-1H-imidazol-2-yl)benzamide] results in decreased expression of MACROH2A1 mRNA (PMID 27188386)
- [NOG protein co-treated with Panobinostat co-treated with dorsomorphin co-treated with 4-(5-benzo(1,3)dioxol-5-yl-4-pyridin-2-yl-1H-imidazol-2-yl)benzamide] results in decreased expression of MACROH2A1 mRNA (PMID 27188386)
- [NOG protein co-treated with p-Chloromercuribenzoic Acid co-treated with dorsomorphin co-treated with 4-(5-benzo(1,3)dioxol-5-yl-4-pyridin-2-yl-1H-imidazol-2-yl)benzamide] results in decreased expression of MACROH2A1 mRNA (PMID 27188386)
- [NOG protein co-treated with trichostatin A co-treated with dorsomorphin co-treated with 4-(5-benzo(1,3)dioxol-5-yl-4-pyridin-2-yl-1H-imidazol-2-yl)benzamide] results in decreased expression of MACROH2A1 mRNA (PMID 27188386)
- [NOG protein co-treated with Valproic Acid co-treated with dorsomorphin co-treated with 4-(5-benzo(1,3)dioxol-5-yl-4-pyridin-2-yl-1H-imidazol-2-yl)benzamide] results in decreased expression of MACROH2A1 mRNA (PMID 27188386)
- [NOG protein co-treated with entinostat co-treated with dorsomorphin co-treated with 4-(5-benzo(1,3)dioxol-5-yl-4-pyridin-2-yl-1H-imidazol-2-yl)benzamide] results in decreased expression of MACROH2A2 mRNA (PMID 27188386)
- [NOG protein co-treated with entinostat co-treated with dorsomorphin co-treated with 4-(5-benzo(1,3)dioxol-5-yl-4-pyridin-2-yl-1H-imidazol-2-yl)benzamide] affects the expression of MADCAM1 mRNA (PMID 27188386)
- [NOG protein co-treated with Valproic Acid co-treated with dorsomorphin co-treated with 4-(5-benzo(1,3)dioxol-5-yl-4-pyridin-2-yl-1H-imidazol-2-yl)benzamide] results in decreased expression of MAEL mRNA (PMID 27188386)
- [NOG protein co-treated with Valproic Acid co-treated with dorsomorphin co-treated with 4-(5-benzo(1,3)dioxol-5-yl-4-pyridin-2-yl-1H-imidazol-2-yl)benzamide] results in increased expression of MAF mRNA (PMID 27188386)
- [NOG protein co-treated with mercuric bromide co-treated with dorsomorphin co-treated with 4-(5-benzo(1,3)dioxol-5-yl-4-pyridin-2-yl-1H-imidazol-2-yl)benzamide] results in increased expression of MAFB mRNA (PMID 27188386)
- [NOG protein co-treated with Phenylmercuric Acetate co-treated with dorsomorphin co-treated with 4-(5-benzo(1,3)dioxol-5-yl-4-pyridin-2-yl-1H-imidazol-2-yl)benzamide] results in increased expression of MAFB mRNA (PMID 27188386)
- [NOG protein co-treated with trichostatin A co-treated with dorsomorphin co-treated with 4-(5-benzo(1,3)dioxol-5-yl-4-pyridin-2-yl-1H-imidazol-2-yl)benzamide] results in increased expression of MAFB mRNA (PMID 27188386)
- [NOG protein co-treated with mercuric bromide co-treated with dorsomorphin co-treated with 4-(5-benzo(1,3)dioxol-5-yl-4-pyridin-2-yl-1H-imidazol-2-yl)benzamide] results in increased expression of MAFF mRNA (PMID 27188386)
- [NOG protein co-treated with methylmercuric chloride co-treated with dorsomorphin co-treated with 4-(5-benzo(1,3)dioxol-5-yl-4-pyridin-2-yl-1H-imidazol-2-yl)benzamide] results in increased expression of MAFF mRNA (PMID 27188386)
- [NOG protein co-treated with p-Chloromercuribenzoic Acid co-treated with dorsomorphin co-treated with 4-(5-benzo(1,3)dioxol-5-yl-4-pyridin-2-yl-1H-imidazol-2-yl)benzamide] results in increased expression of MAFF mRNA (PMID 27188386)
- [NOG protein co-treated with Phenylmercuric Acetate co-treated with dorsomorphin co-treated with 4-(5-benzo(1,3)dioxol-5-yl-4-pyridin-2-yl-1H-imidazol-2-yl)benzamide] results in increased expression of MAFF mRNA (PMID 27188386)
- [NOG protein co-treated with trichostatin A co-treated with dorsomorphin co-treated with 4-(5-benzo(1,3)dioxol-5-yl-4-pyridin-2-yl-1H-imidazol-2-yl)benzamide] results in increased expression of MAFF mRNA (PMID 27188386)
- [NOG protein co-treated with mercuric bromide co-treated with dorsomorphin co-treated with 4-(5-benzo(1,3)dioxol-5-yl-4-pyridin-2-yl-1H-imidazol-2-yl)benzamide] results in increased expression of MAFG mRNA (PMID 27188386)
- [NOG protein co-treated with p-Chloromercuribenzoic Acid co-treated with dorsomorphin co-treated with 4-(5-benzo(1,3)dioxol-5-yl-4-pyridin-2-yl-1H-imidazol-2-yl)benzamide] results in increased expression of MAFG mRNA (PMID 27188386)
- [NOG protein co-treated with Phenylmercuric Acetate co-treated with dorsomorphin co-treated with 4-(5-benzo(1,3)dioxol-5-yl-4-pyridin-2-yl-1H-imidazol-2-yl)benzamide] results in increased expression of MAFG mRNA (PMID 27188386)
- [NOG protein co-treated with Phenylmercuric Acetate co-treated with dorsomorphin co-treated with 4-(5-benzo(1,3)dioxol-5-yl-4-pyridin-2-yl-1H-imidazol-2-yl)benzamide] results in increased expression of MAFK mRNA (PMID 27188386)
- [NOG protein co-treated with trichostatin A co-treated with dorsomorphin co-treated with 4-(5-benzo(1,3)dioxol-5-yl-4-pyridin-2-yl-1H-imidazol-2-yl)benzamide] results in decreased expression of MAGEL2 mRNA (PMID 27188386)
- [NOG protein co-treated with belinostat co-treated with dorsomorphin co-treated with 4-(5-benzo(1,3)dioxol-5-yl-4-pyridin-2-yl-1H-imidazol-2-yl)benzamide] results in increased expression of MAGI2 mRNA (PMID 27188386)
- [NOG protein co-treated with Panobinostat co-treated with dorsomorphin co-treated with 4-(5-benzo(1,3)dioxol-5-yl-4-pyridin-2-yl-1H-imidazol-2-yl)benzamide] results in increased expression of MAGI2 mRNA (PMID 27188386)
- [NOG protein co-treated with Phenylmercuric Acetate co-treated with dorsomorphin co-treated with 4-(5-benzo(1,3)dioxol-5-yl-4-pyridin-2-yl-1H-imidazol-2-yl)benzamide] results in increased expression of MAGI2 mRNA (PMID 27188386)
- [NOG protein co-treated with Valproic Acid co-treated with dorsomorphin co-treated with 4-(5-benzo(1,3)dioxol-5-yl-4-pyridin-2-yl-1H-imidazol-2-yl)benzamide] results in increased expression of MAGI2 mRNA (PMID 27188386)
- [NOG protein co-treated with Phenylmercuric Acetate co-treated with dorsomorphin co-treated with 4-(5-benzo(1,3)dioxol-5-yl-4-pyridin-2-yl-1H-imidazol-2-yl)benzamide] results in increased expression of MAGI2-AS3 mRNA (PMID 27188386)
- [NOG protein co-treated with Valproic Acid co-treated with dorsomorphin co-treated with 4-(5-benzo(1,3)dioxol-5-yl-4-pyridin-2-yl-1H-imidazol-2-yl)benzamide] results in increased expression of MAGI2-AS3 mRNA (PMID 27188386)
- [NOG protein co-treated with entinostat co-treated with dorsomorphin co-treated with 4-(5-benzo(1,3)dioxol-5-yl-4-pyridin-2-yl-1H-imidazol-2-yl)benzamide] results in decreased expression of MAGI3 mRNA (PMID 27188386)
- [NOG protein co-treated with Phenylmercuric Acetate co-treated with dorsomorphin co-treated with 4-(5-benzo(1,3)dioxol-5-yl-4-pyridin-2-yl-1H-imidazol-2-yl)benzamide] results in decreased expression of MAGI3 mRNA (PMID 27188386)
- [NOG protein co-treated with Phenylmercuric Acetate co-treated with dorsomorphin co-treated with 4-(5-benzo(1,3)dioxol-5-yl-4-pyridin-2-yl-1H-imidazol-2-yl)benzamide] results in decreased expression of MAGOHB mRNA (PMID 27188386)
- [NOG protein co-treated with entinostat co-treated with dorsomorphin co-treated with 4-(5-benzo(1,3)dioxol-5-yl-4-pyridin-2-yl-1H-imidazol-2-yl)benzamide] results in decreased expression of MAK mRNA (PMID 27188386)
- [NOG protein co-treated with Panobinostat co-treated with dorsomorphin co-treated with 4-(5-benzo(1,3)dioxol-5-yl-4-pyridin-2-yl-1H-imidazol-2-yl)benzamide] results in decreased expression of MAK mRNA (PMID 27188386)
- [NOG protein co-treated with Phenylmercuric Acetate co-treated with dorsomorphin co-treated with 4-(5-benzo(1,3)dioxol-5-yl-4-pyridin-2-yl-1H-imidazol-2-yl)benzamide] results in decreased expression of MAK mRNA (PMID 27188386)
- [NOG protein co-treated with trichostatin A co-treated with dorsomorphin co-treated with 4-(5-benzo(1,3)dioxol-5-yl-4-pyridin-2-yl-1H-imidazol-2-yl)benzamide] results in decreased expression of MAK mRNA (PMID 27188386)
- [NOG protein co-treated with Valproic Acid co-treated with dorsomorphin co-treated with 4-(5-benzo(1,3)dioxol-5-yl-4-pyridin-2-yl-1H-imidazol-2-yl)benzamide] results in decreased expression of MAK mRNA (PMID 27188386)
- [NOG protein co-treated with entinostat co-treated with dorsomorphin co-treated with 4-(5-benzo(1,3)dioxol-5-yl-4-pyridin-2-yl-1H-imidazol-2-yl)benzamide] results in increased expression of MAL2 mRNA (PMID 27188386)
